Kraan199_Kinetics of Cortisol Metabolism and Excretion. (BioModels BIOMD0000000916)

Organism: Homo sapiens
Publication: PMID 1567783, doi:10.1016/0960-0760(92)90025-E
Annotated as: GO:0034650, NCIT:C17054

A new model is proposed to study the kinetics of [3H]cortisol metabolism by using urinary data only. The model consists of 5 pools, in which changes of the fractions of dose are given by a system of 5 ordinary differential equations. After i.v. administration of [3H]cortisol to 8 multiple pituitary deficient (MPD) patients (group I) the urines from each patient were collected in 9-15 portions during the following 3 days. From the urinary data the rate constants of cortisol metabolism were calculated. A published set of urinary data from patients with a normal cortisol metabolism (group II) was used for comparison. The overall half-life of the label in the circulation was 30 min for both groups; the half-life of the label excretion by both groups was 6 h and the time of maximal activity in the main metabolizing pool was 1.8 h in group I and 1.5 h in group II. The 20% of normal cortisol production rate (CPR) in the 8 MPD patients amounted to 7.2 + 1.9/zmol/(m2*d). Therefore, the low CPR but normal rate constants, i.e. a normal metabolic clearance rate of cortisol, in the MPD patients suggest a sensitive adjustment of the cortisol response in the target organs.

Compartments: compartment (size 1) BTO:0003092

Species
- The FOD in the circulation (X1): symbol The_FOD_in_the_circulation__X1; initial 1; BTO:0003092
- The FOD in the metabolizing tissues (X4): symbol The_FOD_in_the_metabolizing_tissues__X4; initial 0; BTO:0003092; BTO:0000759; BTO:0005937
- The cumulative FOD excreted in the non-urinary pool (X3): symbol The_cumulative_FOD_excreted_in_the_non_urinary_pool__X3; initial 0; BTO:0003092
- The FOD in the gallbladder + intestinal lumen (X5): symbol The_FOD_in_the_gallbladder___intestinal_lumen__X5; initial 0; BTO:0000647; BTO:0000493
- The cumulative FOD excreted in the urine (X2): symbol The_cumulative_FOD_excreted_in_the_urine__X2; initial 0; BTO:0003092

Reactions
1. R1: The FOD in the circulation (X1) => The FOD in the metabolizing tissues (X4)
   rate = compartment * Rate_Law_for_R1(K3, The_FOD_in_the_circulation__X1)
   GO:0034650
2. R2: The FOD in the metabolizing tissues (X4) <=> The FOD in the gallbladder + intestinal lumen (X5)
   rate = compartment * Rate_Law_for_R2(The_FOD_in_the_metabolizing_tissues__X4, K4, K5, The_FOD_in_the_gallbladder___intestinal_lumen__X5)
   GO:0034650
3. R3: The FOD in the gallbladder + intestinal lumen (X5) => The cumulative FOD excreted in the non-urinary pool (X3)
   rate = compartment * Rate_Law_for_R3(K2, The_FOD_in_the_gallbladder___intestinal_lumen__X5)
   GO:0043400
4. R4: The FOD in the metabolizing tissues (X4) => The cumulative FOD excreted in the urine (X2)
   rate = compartment * Rate_Law_for_R4(K1, The_FOD_in_the_metabolizing_tissues__X4)
   GO:0043400

Functions
- Rate_Law_for_R1(K3, X1) = K3 * X1
- Rate_Law_for_R2(X4, K4, K5, X5) = K4 * X4 - K5 * X5
- Rate_Law_for_R3(K2, X5) = K2 * X5
- Rate_Law_for_R4(K1, X4) = K1 * X4

Parameters
K1 = 3.6; K2 = 1.2; K3 = 26.6; K4 = 1.2; K5 = 1.2